MNXR147657: D-Xylonolactone lactonohydrolase

Reaction: L-lyxonate + H(+) = D-xylono-1,5-lactone + H2O
Mass and charge balanced.
EC numbers: 3.1.1.68 (xylono-1,4-lactonase)

The same reaction in each source database:
- ModelSEED rxn01751 (D-Xylonolactone lactonohydrolase; R02427): H2O + D-Xylonolactone = H+ + D-Xylonate
